BBSome linker complex
Homo sapiens, CORUM

Functions: cilium
Cell line: HEK-293T cells
Purification: coimmunoprecipitation; fluorescence microscopy
Reference: PMID 25964651

Subunits (3):
- BBIP1 (BBSome interacting protein 1): BBSome-interacting protein 1
- BBS4 (Bardet-Biedl syndrome 4): BBSome complex member BBS4
- TTC8 (tetratricopeptide repeat domain 8): Tetratricopeptide repeat protein 8
